uroporphyrin-III C-methyltransferase
KEGG ortholog K02496
Symbol: hemX
EC: 2.1.1.107

## Reactions catalysed
  2 S-Adenosyl-L-methionine + Uroporphyrinogen III <=> 2 S-Adenosyl-L-homocysteine + Precorrin 2 (R03194)

## Pathways
  Porphyrin metabolism (map00860)
  Metabolic pathways (map01100)
  Biosynthesis of secondary metabolites (map01110)
  Microbial metabolism in diverse environments (map01120)
  Biosynthesis of cofactors (map01240)

## Modules
  Siroheme biosynthesis, glutamyl-tRNA => siroheme (M00846)

## Functional classification
  Enzymes > 2. Transferases > 2.1  Transferring one-carbon groups > 2.1.1  Methyltransferases > 2.1.1.107  uroporphyrinogen-III C-methyltransferase

## Genes in model organisms
  Escherichia coli K-12 MG1655: hemX
  Pseudomonas aeruginosa PAO1: PA5258

## Cross-references
  COG: COG2959
  GO: 0004851

## References
  Sasarman A et al. Nucleotide sequence of the hemX gene, the third member of the Uro operon of Escherichia coli K12. Nucleic Acids Res 16:11835 (1988) PMID:3062586
